Reaction: 2 alpha-D-glucose = nigerose + H2O
Mass and charge balanced.

The same reaction in each source database:
- SABIO-RK: H2O + Nigerose = 2 alpha-D-Glucose
- ModelSEED: H2O + Nigerose = 2 alpha-D-Glucose

Names: RXN0-5395.c; alpha-glucosidase
EC numbers: 3.2.1.-; 3.2.1.20 (alpha-glucosidase)
Source identifiers: SABIO-RK 11790, ModelSEED rxn26332
MetaNetX MNXR192330
